Gene list: ZENTELLA_GA_GA1-3-1H_UP
Species: Arabidopsis thaliana
Database: PlantGSEA
Description: Up-GA-Responsive Genes by ga1-3 at 1h in the atGenExpress Dataset (Table S2 PubmedID:17933900)

Bioactive gibberellins (GAs) are phytohormones that regulate growth and development throughout the life cycle of plants. DELLA proteins are conserved growth repressors that modulate all aspects of GA responses. These GA-signaling repressors are nuclear localized and likely function as transcriptional regulators. Recent studies demonstrated that GA, upon binding to its receptor, derepresses its signaling pathway by binding directly to DELLA proteins and targeting them for rapid degraDation via the ubiquitin-proteasome pathway. Therefore, eluciDating the signaling events immediately downstream of DELLA is key to our understanding of how GA controls plant development. Two sets of microarray studies followed by quantitative RT-PCR analysis allowed us to identify 14 early GA-responsive genes that are also early DELLA-responsive in Arabidopsis thaliana seedlings. Chromatin immunoprecipitation provided evidence for in vivo association of DELLA with promoters of eight of these putative DELLA target genes. Expression of all 14 genes was downregulated by GA and upregulated by DELLA. Our study reveals that DELLA proteins play two important roles in GA signaling: (1) they help establish GA homeostasis by direct feedback regulation on the expression of GA biosynthetic and GA receptor genes, and (2) they promote the expression of downstream negative components that are putative transcription factors/regulators or ubiquitin E2/E3 enzymes. In addition, one of the putative DELLA targets, XERICO, promotes accumulation of abscisic acid (ABA) that antagonizes GA effects. Therefore, DELLA may restrict GA-promoted processes by modulating both GA and ABA pathways
Authors: Liming Lai and Xijin Ge
Collection: Literature

Genes (49):
ADS4, AFP2, ANNAT4, ARF19, AT1G05700, AT1G06360, AT1G52200, AT1G56020, AT1G78170, AT2G07696, AT2G22200, AT3G01410, AT3G07320, AT3G21670, AT3G51660, AT4G08430, AT4G10880, AT5G37790, AT5G45670, AT5G49100, AT5G52430, AT5G54970, AT5G56220, AtHB23, ATSERAT3;1,
BBX18, BGAL4, BLH7, CO, CYP78A5, ECA1, ECA4, FLA9, GAI, GH3.3, HB5, KCS4, LSH6, MEE62, MYB13, MYB7, NHX2, PSK4, RGA1, RGL1, ROPGEF7, TCP15, TCP9, XTH8
